Organism: Erwinia tasmaniensis (strain DSM 17950 / CFBP 7177 / CIP 109463 / NCPPB 4357 / Et1/99)

Sub-pathway: dUMP from dCTP (dUTP route)
Step 1 of 2: dCTP deaminase, gene dcd (ETA_13180), UniProt B2VFR2, EC 3.5.4.13
  dCTP + H2O + H(+) = dUTP + NH4(+) [RHEA:22680]
  Function: Catalyzes the deamination of dCTP to dUTP.
  Evidence for the pathway: by sequence model
Step 2 of 2: Deoxyuridine 5'-triphosphate nucleotidohydrolase, gene dut (ETA_00640), UniProt B2VF80, EC 3.6.1.23
  dUTP + H2O = dUMP + diphosphate + H(+) [RHEA:10248]
  Cofactors: Mg(2+)
  Function: This enzyme is involved in nucleotide metabolism: it produces dUMP, the immediate precursor of thymidine nucleotides and it decreases the intracellular concentration of dUTP so that uracil cannot be incorporated into DNA.
  Evidence for the pathway: by sequence model

Pathway: dUMP biosynthesis (pyrimidine metabolism) in Erwinia tasmaniensis (strain DSM 17950 / CFBP 7177 / CIP 109463 / NCPPB 4357 / Et1/99).
